Thymic Factor, Circulating
Rattus norvegicus, Comparative Toxicogenomics Database, MeSH D013935

Interactions in context:
- [Thymic Factor, Circulating co-treated with Zinc] results in increased activity of CEBPB protein (PMID 12639846)
- [Lipopolysaccharides co-treated with Thymic Factor, Circulating co-treated with Zinc] results in increased expression of FGF9 protein (PMID 12639846)
- [Lipopolysaccharides co-treated with Thymic Factor, Circulating co-treated with Zinc] results in increased secretion of IL6 protein (PMID 12639846)
- [Thymic Factor, Circulating co-treated with Zinc] results in increased secretion of IL6 protein (PMID 12639846)
- Thymic Factor, Circulating inhibits the reaction [Cephaloridine results in increased phosphorylation of MAPK1 protein] (PMID 16272694)
- Thymic Factor, Circulating inhibits the reaction [Cisplatin results in increased phosphorylation of MAPK1 protein] (PMID 16154539)
- Thymic Factor, Circulating inhibits the reaction [Cephaloridine results in increased phosphorylation of MAPK3 protein] (PMID 16272694)
- Thymic Factor, Circulating inhibits the reaction [Cisplatin results in increased phosphorylation of MAPK3 protein] (PMID 16154539)
- [Thymic Factor, Circulating co-treated with Zinc] results in increased activity of RELA protein (PMID 12639846)
